Thiol:disulfide interchange protein dsbA (dsbA, b3860, UniProt P0AEG4)

Organism: Escherichia coli K-12 MG1655
Location: Periplasm
General function: Involved in protein disulfide oxidoreductase activity
Specific function: Required for disulfide bond formation in some periplasmic proteins such as phoA or ompA. Acts by transferring its disulfide bond to other proteins and is reduced in the process. DsbA is reoxidized by dsbB. It is required for pilus biogenesis

Pathways:
Cationic antimicrobial peptide (CAMP) resistance (eco01503)

Reactions:
Ubiquinone-8 + periplasmic protein disulfide isomerase I (reduced) => Ubiquinol-8 + periplasmic protein disulfide isomerase I (oxidized)
Menaquinone 8 + periplasmic protein disulfide isomerase I (reduced) => Menaquinol 8 + periplasmic protein disulfide isomerase I (oxidized)

Metabolites:
Menaquinol 8; Ubiquinol-8; Ubiquinone-8

Gene Ontology:
Component: cell part; outer membrane-bounded periplasmic space; periplasmic space
Function: catalytic activity; disulfide oxidoreductase activity; oxidoreductase activity; oxidoreductase activity, acting on a sulfur group of donors; protein disulfide oxidoreductase activity
Process: cell redox homeostasis; cellular homeostasis; cellular process

References:
PMID 1429594, PMID 1934062, PMID 9278503, PMID 10210188, PMID 8521518, PMID 9300489, PMID 9655827, PMID 9194175, PMID 16738553, PMID 1740115, PMID 9298646, PMID 8413591, PMID 15755450, PMID 8346018, PMID 9572841, PMID 9600841, PMID 8494885